ATOX1: pathway-derived functional interactions
Reactome functional interaction network. Organism: Homo sapiens.

ATOX1 is acted on by [catalysis] ATP7A, PDZD11.
ATOX1 is functionally linked, without direction, to [shared input] SOD3.